Reaction: 3-O-acetylpapaveroxine + H2O = H(+) + acetate + Papaveroxine
Mass and charge balanced.
Compounds:
- 3-O-acetylpapaveroxine (MNXM114540; chebi:141645), C24H27NO8, charge 0, SMILES COC1=C(OC)C(C=O)=C([C@H](OC(C)=O)[C@H]2C3=C(OC)C4=C(C=C3CCN2C)OCO4)C=C1
- H2O (WATER; mnx:WATER), H2O, charge 0, SMILES [H]O[H]
- H(+) (MNXM1; mnx:PROTON), H, charge 1, SMILES [H+]
- acetate (MNXM26; chebi:30089), C2H3O2, charge -1, SMILES CC(=O)[O-]
- Papaveroxine (MNXM814647; keggC:C20299), C22H25NO7, charge 0, SMILES COC1=CC=C([C@H](O)[C@H]2C3=C(C=C4OCOC4=C3OC)CCN2C)C(C=O)=C1OC

The same reaction in each source database:
- KEGG: 3-O-Acetylpapaveroxine + H2O <=> Papaveroxine + Acetate

Names: 3-O-acetylpapaveroxine acetatehydrolase; 3-O-acetylpapaveroxine carboxylesterase
EC numbers: 3.1.1.105 (3-O-acetylpapaveroxine carboxylesterase)
Source identifiers: KEGG R11693
MetaNetX MNXR163438
